Reaction: S-adenosyl-L-homocysteine + an N2-methylguanine26 in tRNA + H(+) = S-adenosyl-L-methionine + a guanine26 in tRNA
Mass and charge balanced.
Compounds:
- S-adenosyl-L-homocysteine (MNXM1102167; chebi:57856), C14H20N6O5S, charge 0, SMILES NC1=NC=NC2=C1N=CN2[C@@H]1O[C@H](CSCC[C@H]([NH3+])C(=O)[O-])[C@@H](O)[C@H]1O
- an N2-methylguanine26 in tRNA (MNXM13181; metacycM:tRNA-Containing-N2-Methylguanine-26), C11H13N5O11P2*2, charge -2, SMILES [*]OP(=O)([O-])OC[C@H]1O[C@@H](N2C=NC3=C2N=C(NC)NC3=O)[C@H](O)[C@@H]1OP(=O)([O-])O[*]
- H(+) (MNXM1; mnx:PROTON), H, charge 1, SMILES [H+]
- S-adenosyl-L-methionine (MNXM1363767; chebi:59789), C15H23N6O5S, charge 1, SMILES C[S+](CC[C@H]([NH3+])C(=O)[O-])C[C@H]1O[C@@H](N2C=NC3=C2N=CN=C3N)[C@H](O)[C@@H]1O
- a guanine26 in tRNA (MNXM7407; metacycM:Guanine26-in-tRNA), C10H11N5O11P2*2, charge -2, SMILES [*]OP(=O)([O-])OC[C@H]1O[C@@H](N2C=NC3=C2N=C(N)NC3=O)[C@H](O)[C@@H]1OP(=O)([O-])O[*]

The same reaction in each source database:
- MetaCyc: S-adenosyl-L-methionine + a guanine26 in tRNA => an N2-methylguanine26 in tRNA + S-adenosyl-L-homocysteine + H+
- ModelSEED: S-Adenosyl-L-methionine + Guanine26-in-tRNA = S-Adenosyl-homocysteine + H+ + tRNA-Containing-N2-Methylguanine-26

Names: tRNA (m22G26)dimethyltransferase; RXN-12375.c; S-adenosyl-L-methionine:tRNA (guanine26-N2)-dimethyltransferase; TRM1; Trm1p; tRNA (guanine26-N2)-dimethyltransferase; tRNA (guanine(26)-N(2))-dimethyltransferase
EC numbers: 2.1.1.216 (tRNA (guanine(26)-N(2))-dimethyltransferase)
Source identifiers: MetaCyc RXN-12375, ModelSEED rxn22833
MetaNetX MNXR117509
